Pathway figure: Signaling pathways involved in the pathogenesis of tenofovir-induced nephrotoxicity
Paper: Dapagliflozin treatment ameliorates oxidative stress, apoptosis and inflammation in tenofovir-induced nephrotoxicity in rats. Vitor Antonio dos Santos, et al. Sci Rep. 2025;15(NA). PMC12700963, F6
Possible Homo sapiens genes, matched automatically to the figure's text: TLR4, KEAP1, CAT, BAX, NOX4

Caption: Signaling pathways involved in the pathogenesis of tenofovir-induced nephrotoxicity. Increased tenofovir concentration in the proximal tubular cell triggers multiple cellular processes that lead to increased ROS production. ROS generation influences the redox state balance, leads to mitochondrial dysfunction, and releases cytokines and chemokines, which recruit immune cells, triggering inflammatory processes. ROS also increases Bax/Bcl2 ratio in the mitochondrial membrane that activates caspase-3, resulting in apoptosis. In addition, higher ROS levels activate the TGFβ pathway, leading to extracellular matrix accumulation. Altogether, these effects can promote tubulointerstitial fibrosis and subsequent renal tissue damage, resulting in the clinical manifestations observed in the early stages of tenofovir-induced nephrotoxicity. Figure kindly elaborated by the Projeto Homem Virtual – FMUSP, Department of Telemedicine
